huperzine A
Homo sapiens, Comparative Toxicogenomics Database, MeSH C050426

Huperzine A results in decreased activity of protein:
- ACHE (PMID 18572153)

Interactions in context:
- ABCB1 protein results in increased transport of huperzine A (PMID 28587984)
- Elacridar inhibits the reaction [ABCB1 protein results in increased transport of huperzine A] (PMID 28587984)
- Verapamil inhibits the reaction [ABCB1 protein results in increased transport of huperzine A] (PMID 28587984)
- ALB protein affects the reaction [huperzine A results in decreased activity of ACHE protein] (PMID 26902639)
- huperzine A inhibits the reaction [ACHE protein results in increased hydrolysis of Butyrylthiocholine] (PMID 22407886)

Effects on cell and tissue processes:
- [huperzine A co-treated with Tretinoin] results in increased cell death, in Lung, Cell Line, Tumor (PMID 26498558)
